Kinetic measurements of one enzymatic reaction
Homo sapiens: long-chain fatty acid omega-monooxygenase (EC 1.14.14.80), CYP4V2 (Q6ZWL3). Source: Expression and characterization of CYP4V2 as a fatty acid omega-hydroxylase (PMID 19661213).
  forward direction

Reaction: NADPH + O2 + Palmitate <-> H+ + H2O + NADP+ + 16-Hydroxyhexadecanoic acid (SABIO-RK)